(4S,9R,11R)-9,11-dihydroxy-27-(4-hydroxyphenyl)-4-methylheptacosan-3-one (cpd31482) in ModelSEED biochemistry

formula C34H60O4, charge 0, mass 532.846; SMILES CCC(=O)[C@@H](C)CCCC[C@@H](O)C[C@H](O)CCCCCCCCCCCCCCCCc1ccc(O)cc1; InChIKey HBMQNWQEQXLTRY-PHCUSUGSSA-N

Synonyms: C34-phenolphthiodiolone A

MetaCyc CPD-18655

Formed in:
- NADP + (3R,4S,9R,11R)-27-(4-hydroxyphenyl)-4-methylheptacosane-3,9,11-triol <=> NADPH + H+ + (4S,9R,11R)-9,11-dihydroxy-27-(4-hydroxyphenyl)-4-methylheptacosan-3-one (rxn40641, EC 1.1.1.M11)
- NADPH + H+ + (4E,9R,11R)-9,11-dihydroxy-27-(4-hydroxyphenyl)-4-methylheptacos-4-en-3-one => NADP + (4S,9R,11R)-9,11-dihydroxy-27-(4-hydroxyphenyl)-4-methylheptacosan-3-one (rxn47045)